One subsystem of iMM1415, a genome-scale metabolic model of Mus musculus: 30 reactions and 25 genes.

- Aminoacetone + H2O + O2 => Hydrogen peroxide + Methylglyoxal + Ammonium in the cytosol. Aminoacetone:oxygen oxidoreductase(deaminating)(flavin-containing) (EC 1.4.3.4, 1.4.3.21, 1.4.3.6), encoded by Aoc3. Rhea 28187, 28189; KEGG R02529; MetaNetX MNXR95149.
- H2O + Methylglyoxal + Nicotinamide adenine dinucleotide phosphate => 2 H+ + Nicotinamide adenine dinucleotide phosphate - reduced + Pyruvate in the cytosol. Aldose reductase (EC 1.2.1.19, 1.2.1.49, 1.2.1.23), encoded by Akr1b1. KEGG R00205; MetaNetX MNXR95787.
- Betaine aldehyde + H2O + Nicotinamide adenine dinucleotide => Glycine betaine + 2 H+ + Nicotinamide adenine dinucleotide - reduced in the cytosol. Betaine-aldehyde dehydrogenase (EC 1.2.1.8), encoded by Aldh9a1. Rhea 15305, 15306; KEGG R02565; MetaNetX MNXR96237.
- Glycine betaine + L-Homocysteine => N,N-Dimethylglycine + L-Methionine in the cytosol. Betaine-homocysteine S-methyltransferase (EC 2.1.1.5), encoded by Bhmt2 or Bhmt. Rhea 22338, 22337; KEGG R02821; MetaNetX MNXR96250.
- Choline C5H14NO + Flavin adenine dinucleotide oxidized => Betaine aldehyde + Flavin adenine dinucleotide reduced in the mitochondria. Choline dehydrogenase (FAD acceptor), mitochondrial (EC 1.1.99.1), encoded by Chdh. MetaNetX MNXR96698.
- Betaine aldehyde + H2O + Nicotinamide adenine dinucleotide => Glycine betaine + 2 H+ + Nicotinamide adenine dinucleotide - reduced in the mitochondria. Betaine-aldehyde dehydrogenase, mitochondrial (EC 1.2.1.8), no gene assigned. Rhea 15305, 15306; KEGG R02565; MetaNetX MNXR96237.
- N,N-Dimethylglycine + Flavin adenine dinucleotide oxidized + H2O => Flavin adenine dinucleotide reduced + Formaldehyde + Sarcosine C3H7NO2 in the mitochondria. Dimethylglycine dehydrogenase, mitochondrial, encoded by Dmgdh. Rhea 22498, 22496; MetaNetX MNXR97518.
- L-Serine + 5,6,7,8-Tetrahydrofolate <=> Glycine + H2O + 5,10-Methylenetetrahydrofolate in the mitochondria. Glycine hydroxymethyltransferase  reversible  mitochondrial (EC 2.1.2.1), encoded by Shmt2. Rhea 15481, 15483; KEGG R00945; MetaNetX MNXR100142.
- Glycine + H+ + Lipoamide C8H15NOS2 <=> S aminomethyldihydrolipoamide C9H21N2OS2 + CO2 in the mitochondria. Glycine cleavage complex  lipoamide   mitochondrial (EC 1.4.4.2), encoded by Amt and Dld and Gldc and Gcsh. MetaNetX MNXR100065.
- S aminomethyldihydrolipoamide C9H21N2OS2 + 5,6,7,8-Tetrahydrofolate => Dihydrolipoamide C8H17NOS2 + 5,10-Methylenetetrahydrofolate + Ammonium in the mitochondria. Glycine cleavage system  lipoamide  irreversible  mitochondrial (EC 2.1.2.10), encoded by Amt and Dld and Gldc and Gcsh. MetaNetX MNXR100064.
- Dihydrolipoamide C8H17NOS2 + Nicotinamide adenine dinucleotide <=> H+ + Lipoamide C8H15NOS2 + Nicotinamide adenine dinucleotide - reduced in the mitochondria. Glycine cleavage complex  lipoamide   mitochondrial (EC 1.8.1.4), encoded by Amt and Dld and Gldc and Gcsh. Rhea 33059, 33060; KEGG R01698; MetaNetX MNXR100066.
- Glycine + H+ + Lipoylprotein S2X <=> S Aminomethyldihydrolipoylprotein CH6NS2X + CO2 in the mitochondria. Glycine cleavage complex  lipoylprotein   mitochondrial (EC 1.4.4.2), encoded by Amt and Dld and Gldc and Gcsh. KEGG R03425; MetaNetX MNXR100067.
- S Aminomethyldihydrolipoylprotein CH6NS2X + 5,6,7,8-Tetrahydrofolate => Dihydrolipolprotein H2S2X + 5,10-Methylenetetrahydrofolate + Ammonium in the mitochondria. Glycine cleavage complex  lipoylprotein  irreversible  mitochondrial (EC 2.1.2.10), encoded by Amt and Dld and Gldc and Gcsh. KEGG R04125; MetaNetX MNXR100068.
- Dihydrolipolprotein H2S2X + Nicotinamide adenine dinucleotide <=> H+ + Lipoylprotein S2X + Nicotinamide adenine dinucleotide - reduced in the mitochondria. Glycine cleavage complex  lipoylprotein   mitochondrial (EC 1.8.1.4), encoded by Amt and Dld and Gldc and Gcsh. KEGG R03815; MetaNetX MNXR100069.
- Acetyl-CoA + Glycine <=> L-2-Amino-3-oxobutanoate + Coenzyme A in the mitochondria. Glycine C-acetyltransferase (EC 2.3.1.29, 2.3.1.37), encoded by Gcat. Rhea 20736, 20737; KEGG R00371; MetaNetX MNXR100313.
- L-2-Amino-3-oxobutanoate + H+ => Aminoacetone + CO2 in the mitochondria. L-2-amino-3-oxobutanoate decarboxylation, mitochondrial  (spontaneous) (EC 1.1.1.381), no gene assigned. Rhea 25654, 25655; KEGG R03758; MetaNetX MNXR95851.
- Glycine + H+ + Succinyl-CoA => 5-Amino-4-oxopentanoate + CO2 + Coenzyme A in the mitochondria. 5 aminolevulinate synthase (EC 2.3.1.37), encoded by Alas2 or Gcat or Alas1 or Alas1. Rhea 12922, 12924; KEGG R00830; MetaNetX MNXR95695.
- 3-Phospho-D-glycerate + Nicotinamide adenine dinucleotide => 3-Phosphohydroxypyruvate + H+ + Nicotinamide adenine dinucleotide - reduced in the cytosol. Phosphoglycerate dehydrogenase (EC 1.1.1.95), encoded by Phgdh. Rhea 12644, 12643; KEGG R01513; MetaNetX MNXR102527.
- 3-Phosphohydroxypyruvate + L-Glutamate => 2-Oxoglutarate + O-Phospho-L-serine in the cytosol. Phosphoserine transaminase (EC 2.6.1.52), encoded by Psat1 or Psat1. Rhea 14331, 14329; KEGG R04173; MetaNetX MNXR103225.
- H2O + O-Phospho-L-serine => Phosphate + L-Serine in the cytosol. Phosphoserine phosphatase (L-serine) (EC 3.1.3.3), encoded by 8781 or Psph. Rhea 21208, 21211; KEGG R00582; MetaNetX MNXR103260.
- L-Serine + 5,6,7,8-Tetrahydrofolate <=> Glycine + H2O + 5,10-Methylenetetrahydrofolate in the cytosol. Glycine hydroxymethyltransferase, reversible (EC 2.1.2.1), encoded by Shmt1 or Shmt1. Rhea 15481, 15483; KEGG R00945; MetaNetX MNXR100142.
- S-Adenosyl-L-methionine + Glycine => S-Adenosyl-L-homocysteine + H+ + Sarcosine C3H7NO2 in the cytosol. Glycine N-methyltransferase (EC 2.1.1.156, 2.1.1.162, 2.1.1.20), encoded by Gnmt. Rhea 19937, 19939; KEGG R00367; MetaNetX MNXR100391.
- L-Serine => 2-Aminoacrylate + H2O in the cytosol. L-Serine hydro-lyase (EC 4.3.1.17), encoded by Sds. Rhea 40666, 40665; KEGG R00590; MetaNetX MNXR104344.
- 2-Aminoacrylate + H2O => Ammonium + Pyruvate in the cytosol. 2-Aminoacrylate hydrolysis (EC 4.3.1.17), no gene assigned. Rhea 40073, 40074; KEGG R08698; MetaNetX MNXR94778.
- H2O + O2 + Sarcosine C3H7NO2 => Formaldehyde + Glycine + Hydrogen peroxide in the peroxisome/glyoxysome. Sarcosine oxidase, peroxisomal (EC 1.5.3.1), encoded by Pipox. Rhea 13315, 13314; KEGG R00610; MetaNetX MNXR104272.
- Glycine + H2O + O2 => Glyoxylate + Hydrogen peroxide + Ammonium in the peroxisome/glyoxysome. Glycine oxidase, perixosomal (EC 1.4.3.19, 1.4.3.3), no gene assigned. Rhea 11533, 11532; KEGG R00366; MetaNetX MNXR100352.
- Pyruvate + L-Serine => L-Alanine + Hydroxypyruvate in the peroxisome/glyoxysome. Serine-pyruvate aminotransferase (irreversible), peroxisomal (EC 2.6.1.51), encoded by Agxt. Rhea 22852, 22853; KEGG R00585; MetaNetX MNXR104504.
- H2O + O-Phospho-L-homoserine => Phosphate + L-Threonine in the cytosol. Threonine synthase (EC 4.2.3.1), encoded by Thnsl1. Rhea 10842, 10841; KEGG R01466; MetaNetX MNXR104846.
- L-Threonine => 2-Oxobutanoate + Ammonium in the cytosol. L-threonine deaminase (EC 4.3.1.19), encoded by Sds. Rhea 22108, 22111; KEGG R00996; MetaNetX MNXR104714.
- 2-Oxobutanoate + Coenzyme A + Nicotinamide adenine dinucleotide => CO2 + Nicotinamide adenine dinucleotide - reduced + Propanoyl-CoA in the cytosol. 2-Oxobutanoate dehydrogenase, cytosolic, no gene assigned. Rhea 33226, 33225; MetaNetX MNXR102133.

Subsystem: Glycine, Serine, and Threonine Metabolism